Alkanesulfonate degradation in Schizosaccharomyces pombe (strain 972 / ATCC 24843) (Fission yeast)

Class: Organosulfur degradation

Member: Alpha-ketoglutarate-dependent sulfonate dioxygenase, gene SPBC460.04c, UniProt B5BP48, EC 1.14.11.-
  Cofactors: Fe(2+)
  Function: Acts as an alpha-ketoglutarate-dependent dioxygenase active on sulfonates.
  Evidence for the pathway: by similarity
